MNXR157203: Exchange of TyrGlu

Reaction: Tyrosyl-Glutamate [side 1] = Tyrosyl-Glutamate [side 2]
Mass and charge balanced. Transport between compartments.
Compounds:
- Tyrosyl-Glutamate (MNXM744964; biggM:tyrglu), C14H17N2O6, charge -1, SMILES N[C@H](CC1=CC=C(O)C=C1)C(=O)N[C@@H](CCC(=O)[O-])C(=O)O

The same reaction in each source database:
- BiGG EX_tyrglu_e (Exchange of TyrGlu): Tyrosyl-Glutamate [model boundary] = Tyrosyl-Glutamate [extracellular]
